Curated chemical-gene interactions, Comparative Toxicogenomics Database
Organism: organism not stated

The compound results in increased secretion of protein:
- IL1A, IL1B (PMID 20937349)

Compound: Nonoxynol (MeSH D017137)
